Pathway figure: The two pathways through which APP can be cleaved
Paper: The physiological roles of tau and Aβ: implications for Alzheimer’s disease pathology and therapeutics. Sarah A. Kent, et al. Acta Neuropathol. 2020;140(4):417-447. PMC7498448, F1

Caption: a The two pathways through which APP can be cleaved. The non-amyloidogenic (α) pathway (left-hand side of diagram) involves the cleavage of APP by α-secretase, within the Aβ sequence, to form C-terminal fragment α (CTFα) and soluble APP α (sAPPα). γ-secretase then cleaves the resulting CTFα, releasing the Aβ intracellular domain (AICD) and the extracellular p3 fragment. The amyloidogenic (β) pathway (right-hand side of the diagram) involves the cleavage of APP by BACE1 to form CTFβ and sAPPβ. γ-secretase then cleaves the resulting CTFβ, releasing the AICD and Aβ. b Aβ monomers can assemble to form higher order structures, from oligomers, to protofibrils and eventually mature fibrils containing β-sheets which form the core component of amyloid plaques. Created with https://biorender.com/
